CLCN7: pathway-derived functional interactions
Reactome functional interaction network. Organism: Homo sapiens.

- CLCN7 is functionally linked, without direction, to [same complex] OSTM1.